# Drinidene (USAN/INN)
KEGG drug D03908

## Properties
Formula: C10H9NO
Exact mass: 159.0684
Mol weight: 159.18

## Efficacy
Analgesic

## Cross-references
CAS: 53394-92-6
PubChem: 47205899
LigandBox: D03908
NIKKAJI: J10.671B
